2,5-dimethoxy-N-benzylphenethylamine
Rattus norvegicus, Comparative Toxicogenomics Database, MeSH C000612304

2,5-dimethoxy-N-benzylphenethylamine analog results in decreased expression of protein:
- Pak1 (PMID 30658151)

Effects on cell and tissue processes:
- 2,5-dimethoxy-N-benzylphenethylamine analog results in increased negative regulation of cell population proliferation, in Myoblasts, Cardiac, Cell Line (PMID 30658151)
- 2,5-dimethoxy-N-benzylphenethylamine analog results in decreased ventricular cardiac muscle cell membrane repolarization, in Myoblasts, Cardiac, Cell Line (PMID 30658151)
